Text mining of the figure suggests these Homo sapiens genes: AHR, CD4, LAT, IFNR, TW, NPB, JUN, RORA

Caption: Analysis of differentially expressed proteins associated with inflammation. Stack bar graph (A) demonstrates the number of altered proteins (upregulated; upper stack, and downregulated proteins; lower stack) at day 7 among various treatments. Protein-protein interaction analysis based on STRING-DB shows the altered proteins involving in the inflammation posttreatment with 10% sericin (B), betamethasone (C), and calcitriol (D). Pathway enrichment analysis shows the altered protein associated with Th17 cell differentiation (Red node), JAK-STAT signaling pathway (Blue node), and STAT proteins (Yellow node). KEGG pathway analysis reveals that STAT proteins interfered Th17 cell differentiation (rno04659) pathway (E). Downregulated STAT3 (Red box) and upregulated STAT5b (Green box) interrupted the signaling to cytokine production.
Paper: The therapeutic effects of Bombyx mori sericin on rat skin psoriasis through modulated epidermal immunity and attenuated cell proliferation. Kitiya Rujimongkon, et al. J Tradit Complement Med. 2021 Nov;11(6):587-597. PMC8572706, F4
Pathway figure: Therapeutic effects of Bombyx mori sericin on rat skin psoriasis through modulated epidermal immunity and attenuated cell proliferation
